pax6a (ZFIN:ZDB-GENE-990415-200)
Organism: Danio rerio
Type: Gene Ontology causal activity model

Annotated activities:
- pax6a has DNA-binding transcription factor activity, RNA polymerase II-specific [PMID 9831649]
- pax6a acts causally upstream of or within anterior/posterior pattern specification [PMID 17010333]
- pax6a acts causally upstream of or within regulation of gene expression [PMID 24528677]
- pax6a acts causally upstream of or within habenula development [PMID 27387288]
- pax6a acts causally upstream of or within positive regulation of transcription by RNA polymerase II [PMID 9831649]
- pax6a acts causally upstream of or within hindbrain development [PMID 17010333]
- pax6a acts causally upstream of or within epithalamus development [PMID 24528677]
- pax6a acts causally upstream of or within forebrain development [PMID 12917294]
- pax6a has sequence-specific DNA binding [PMID 8900176]
Other statements:
- pax6a (located in nucleus) [PMID 7946344]